Relations of Homo sapiens SERINC1 in Comparative Toxicogenomics Database, through Pathway Commons
Pathway Commons computed the links between genes from records about chemicals. Many just mean that two genes share a chemical or a treatment in the cited papers.

SERINC1 has its expression controlled by INS [PMID 28628672]; PIK3CA [PMID 20453058].
SERINC1 is affected by (-)-demecolcine [PMID 23649840]; 3-isobutyl-1-methyl-7H-xanthine [PMID 28628672]; 4,4'-sulfonyldiphenol [PMID 34186270]; Arsenic Trioxide [PMID 20458559]; Bisphenol B [PMID 34186270]; CGP 52608 [PMID 28238834]; Delta(9)-tetrahydrocannabinol [PMID 18454173]; FR900359 [PMID 37730182]; Lactic Acid [PMID 30851411]; all-trans-retinoic acid [PMID 33167477]; benzo[a]pyrene diol epoxide I [PMID 20018196]; bisphenol A [PMID 28628672, 34186270]; bisphenol F [PMID 28628672]; clozapine [PMID 36482696]; copper(II) sulfate [PMID 19549813]; coumarin [PMID 35688186]; coumestrol [PMID 19167446]; dexamethasone [PMID 28628672]; dicrotophos [PMID 28302478]; doxorubicin [PMID 29803840]; ethyl methanesulfonate [PMID 23649840]; formaldehyde [PMID 23649840]; indometacin [PMID 28628672]; ivermectin [PMID 32959892]; methyl methanesulfonate [PMID 23649840].
SERINC1 is affected by ozone [PMID 35430440]; perfluorooctane-1-sulfonic acid [PMID 27153767]; pesticide [PMID 30248838]; potassium dichromate [PMID 23718831]; sodium arsenite [PMID 28595984, 34032870]; temozolomide [PMID 31758290]; urethane [PMID 28818685]; valproic acid [PMID 23179753, 25979313, 27188386, 29154799]; zinc sulfate [PMID 12756304].
SERINC1 is in a complex with RORA.